ZNF239 (zinc finger protein 239)
Homo sapiens, OmniPath curated transcription factor targets

Targets, with the resources that list them (1):
- RBP3 (retinol binding protein 3): CollecTRI, DoRothEA, ExTRI, GOA, SIGNOR, TRRUST; PMID 11278819, 12409453
